Regulator: TIM23 complex
Type: complex
Organism: Homo sapiens
Identifier: SIGNOR-C423
Members: TIMM23, TIMM44, HSPA9, ROMO1, TIMM50, GRPEL2, DNAJC19, TIMM17A, TIMM21, GRPEL1, PAM16, DNAJC15

Targets:
- TIM23 complex (complex) up-regulates Insertion into mitochondrial membrane (phenotype) (indirect). PMID 32074073